MNXR197203: reaction in the MetaNetX namespace

Reaction: ADP-L-glycero-beta-D-manno-heptose + galactosyl-(glucosyl)3-(heptosyl)3-Kdo2-lipid A-bisphosphate = core oligosaccharide-lipid A (E. coli K-12 core type) (no GlcNAc) + H(+) + ADP
Mass and charge balanced.
EC numbers: 2.4.1.M47

The same reaction in each source database:
- ModelSEED rxn42298: ADP-L-glycero-D-manno-heptose + galactosyl-(glucosyl)3-(heptosyl)3-Kdo2-lipid A-bisphosphate = ADP + core oligosaccharide-lipid A (E. coli K-12 core type) (no GlcNAc)
